Pathway figure: Recurrent SKIL-activating rearrangements in ETS-negative prostate cancer
Paper: Recurrent SKIL-activating rearrangements in ETS-negative prostate cancer. Matti Annala, et al. Oncotarget. 2015 Mar 20;6(8):6235-6250. PMC4467434, Figure 6
Candidate Homo sapiens genes, from OCR of the figure and alias matching: TGFBR2, BMPR2, TGFBR1, BMPR1A, BMPR1B, SMAD2, SMAD3, SMAD1, SMAD5, SMAD9, SKIL, SMAD4, PC

Caption: Genes are shown as boxes with two halves: the left half shows the percentage of untreated prostate cancers with two-fold upregulation (red) or downregulation (blue) relative to BPH, and the right half shows the same for castration resistant prostate cancers. Arrows indicate interactions between proteins or genes, the interaction type is written next to the arrow.
